MNXR164848: reaction in the MetaNetX namespace

Reaction: 3 malonyl-[PedD acyl-carrier protein] + 2 S-adenosyl-L-methionine + 4 H(+) + 3 NADPH + a 2-{2-[(2R,5R,6R)-2-hydroxy-5,6-dimethyl-4-methylideneoxan-2-yl]acetamido}acetyl-[PedF polyketide synthase] = 3 a holo [PedD acyl-carrier protein] + 2 S-adenosyl-L-homocysteine + 3 CO2 + 3 NADP(+) + a (2E,5R,7S)-5,7-dihydroxy-8-{2-[(2R,5R,6R)-2-hydroxy-5,6-dimethyl-4-methylideneoxan-2-yl]acetamido}-4,4-dimethyloct-2-enoyl-[PedF polyketide synthase] + H2O
Mass and charge balanced.

The same reaction in each source database:
- MetaCyc RXN-20487: 3 malonyl-[PedD acyl-carrier protein] + 2 S-adenosyl-L-methionine + a 2-{2-[(2R,5R,6R)-2-hydroxy-5,6-dimethyl-4-methylideneoxan-2-yl]acetamido}acetyl-[PedF polyketide synthase] + 3 NADPH + 4 H+ => a (2E,5R,7S)-5,7-dihydroxy-8-{2-[(2R,5R,6R)-2-hydroxy-5,6-dimethyl-4-methylideneoxan-2-yl]acetamido}-4,4-dimethyloct-2-enoyl-[PedF polyketide synthase] + 3 a holo [PedD acyl-carrier protein] + 3 CO2 + 2 S-adenosyl-L-homocysteine + H2O + 3 NADP+
